Protein complexes predicted from mass spectrometry experiments, hu.MAP 3.0, confidence level 6 of 6 (1 is the highest)
Organism: Homo sapiens

Complex 13242.1: S100A4, POU4F3, CCDC28B, BEX2
Complex 13243.1: PHF2, HMGA1
Complex 13244.1: VPS26A, TAS2R19, VPS26B, LRRC73, FKBP15, CFAP20DC, TBC1D5, ANKRD27, VPS35, VPS29
Complex 13245.1: SERPINA1, GOT1L1
Complex 13246.1: PPARG, ZNF784, FLYWCH2
Complex 13247.1: SPANXN5, DESI1, PRUNE1, LACC1
Complex 13248.1: CYP2E1, RMDN1, PLA2G2D
Complex 13249.1: LDOC1, CXCL1, CXCL2, CXCL3, TMEM135, FAM194C, BIRC6, PLEKHG1, ANGPTL3
Complex 13250.1: PSPH, CD300E, LYPLAL1
Complex 13251.1: FA2H, GPRC5D, SEC63
Complex 13252.1: COX6B1, TMEM220, CASD1
Complex 13253.1: TAFA5, TAFA4, TM7SF3, LRRC4B, NRXN3
Complex 13254.1: ELFN1, CTDSPL2, ELFN2
Complex 13255.1: SOX15, PPP3CB
Complex 13256.1: ASPHD1, FAM89B, PSMG2
Complex 13257.1: PPIF, LZIC, METTL26, MIEN1
Complex 13258.1: SLC16A2, PTS, TEX29
Complex 13259.1: WDR47, KIF24, ANGPTL4, GLIS2, AASDHPPT
Complex 13260.1: CLCN6, ATG4C
Complex 13261.1: MAGEA8, MLLT10, DOT1L, UQCC5, C1orf159, SETDB2, SENP7
Complex 13262.1: SLU7, DHX34, LHFPL2, RAB43, CACTIN, ZNF830, STEEP1
Complex 13263.1: PDCL2, ACTRT3
Complex 13264.1: RFPL1, RFPL3
Complex 13265.1: ACKR3, ATP5F1D, TAS2R41, ZDHHC22
Complex 13266.1: ATXN1L, ATXN1, CIC, ZBTB18
Complex 13267.1: ZNF688, PABPC3
Complex 13268.1: MON1B, CDC42EP3, PLAAT4
Complex 13269.1: TBL1X, NCOR1, GPS2, ANKRD12, ANKRD11, WDR87, TBL1Y, TBL1XR1, SETD5, CCL26, NCOR2
Complex 13270.1: WRNIP1, ENKD1, EIF2AK4
Complex 13271.1: NRIP1, SNAP25, DOC2A, CTF1, CROCC, TRIM46, ZC3H12C, MALT1, GNE
Complex 13272.1: FECH, TRIM74, ALKBH8
Complex 13273.1: KIF21B, SOX18, RSRC2, P4HA3, KIF21A
Complex 13274.1: GSDME, SCN2B, JTB, NF1, KNTC1, MARS1, RNF213, FAM174A, SLC39A13, SIRAL1, TMEM168, TBC1D23, PLAA, CPQ
Complex 13275.1: PARN, BYSL, NOP9
Complex 13276.1: C11orf71, NACC2, NACC1
Complex 13277.1: ATMIN, CAPN13, ZC3H4
Complex 13278.1: P43356, ARMC12, ADAT2, ADAT3
Complex 13279.1: ANXA3, CFAP58, ELOA2, JMJD4
Complex 13280.1: SLC11A2, G6PC3, SLC52A2
Complex 13281.1: RFPL2, WDR73, SLC2A14
